Mir542 (MGI:MGI:3619431)
GO-CAM causal activity model. Organism: Mus musculus.

Annotated activities:
- Mir542 acts causally upstream of or within sensory perception of sound [PMID 23646144]
- Mir542 acts causally upstream of or within hematopoietic stem cell differentiation (occurs in bone marrow) [PMID 20660734]
- Mir542 acts causally upstream of or within cellular response to leukemia inhibitory factor [PMID 20439489]